# ACKR5
Organism: Homo sapiens
Protein name: Atypical chemokine receptor 5

Ligands in cell-cell communication lists:
CCL28 (C-C motif chemokine 28): listed by ConnectomeDB2025; inferred from the human pair; PMID 37554323
CXCL10 (C-X-C motif chemokine 10): listed by ConnectomeDB2025; PMID 33875597
CXCL12 (Stromal cell-derived factor 1): listed by ConnectomeDB2025; PMID 33875597
CXCL13 (C-X-C motif chemokine 13): listed by ConnectomeDB2025; PMID 33875597, 37554323
CXCL17 (C-X-C motif chemokine 17): listed by ConnectomeDB2025
CXCL9 (C-X-C motif chemokine 9): listed by ConnectomeDB2025; PMID 35013216
GPR15LG (Protein GPR15LG): listed by ConnectomeDB2025